Pathway figure: PICT-1 is a key nucleolar sensor in DNA damage response signaling that regulates apoptosis through the RPL11-MDM2-p53 pathway
Paper: PICT-1 is a key nucleolar sensor in DNA damage response signaling that regulates apoptosis through the RPL11-MDM2-p53 pathway. Hongbo Chen, et al. Oncotarget. 2016 Dec 13;7(50):83241-83257. PMC5347766, F9
Candidate Homo sapiens genes, from OCR of the figure and alias matching: ATM, RPE, RPL11, MDM2

Caption: ATM binds and phosphorylates PICT-1 in the nucleolus upon DNA damage, and PICT-1 phosphorylation at S233 and T289 is responsible for DNA damage-induced reduction in PICT-1 protein. Both PICT-1 phosphorylation and degradation release RPL11 from the nucleolus to the nucleoplasm, where it binds and blocks MDM2 activity. This allows p53 accumulation and induces apoptosis.
